Automatic matches of the figure's words to Homo sapiens gene names (unchecked): GBA1LP, SCN1A, NACC1, ATP8A2, WDTC1, ERVK-8, ERVK-10, ERVK-9, ERVK-21, ERVK-18, ERVK-25, ERVK-24, ERVK-19

Caption: The Fsr quorum-sensing system and its regulation in E. faecalis. The FsrD propeptide (encoded by fsrD) is exported and processed to produce small lactone gelatinase biosynthesis-activating pheromone (GBAP) via FsrB. FsrC is part of a two-component regulatory system that responds to extracellular GBAP and phosphorylates the intracellular response regulator, FsrA, which then induces the expression of ef1097, ef1097b, fsr locus, gelE (encoding a gelatinase), and sprE (encoding a serine protease). The pre-proprotein (170 amino acids) encoded by ef1097 is cleaved (N-terminal 34 amino acids are removed) and transported through the Sec-dependent pathway, where gelatinase further trims the precursor to form enterocin O16 (68 C-terminal amino acids). ZBzl-YAA5911 (competitively) and NaCl (concentration-dependently) inhibit the interaction of GBAP with FsrC. Ambuic acid inhibits FsrB activity. Siamycin I, Sviceucin, and WS9326A inhibit the phosphorylation of FsrC.
Paper: Molecular Mechanism of Quorum-Sensing in Enterococcus faecalis: Its Role in Virulence and Therapeutic Approaches. Liaqat Ali, et al. Int J Mol Sci. 2017 May;18(5):960. PMC5454873, F1
Pathway figure: The Fsr quorum-sensing system and its regulation in E
